Reactions and enzymes of one metabolic pathway
1. choline + acceptor = betaine aldehyde + reduced acceptor
   enzyme: choline dehydrogenase (EC 1.1.99.1) [Homo sapiens CHDH; Mus musculus Chdh; Escherichia coli K-12 betA]
   note: natural substrates, generic
   ids: KEGG R01025; MetaCyc CHD-RXN; BRENDA BR36747
2. betaine aldehyde + NAD+ + H2O = betaine + NADH + 2 H+
   enzyme: aminobutyraldehyde dehydrogenase (EC 1.2.1.19) [Homo sapiens ALDH1A1, ALDH9A1, ALDH2; Mus musculus Aldh1a1, Aldh9a1, Aldh2; Escherichia coli K-12 patD, puuC; Arabidopsis thaliana ALDH10A8, ALDH10A9]; glycolaldehyde dehydrogenase (EC 1.2.1.21) [Escherichia coli K-12 aldA]; succinate-semialdehyde dehydrogenase (NAD+) (EC 1.2.1.24) [Homo sapiens ALDH2, ALDH5A1; Mus musculus Aldh2, Aldh5a1; Escherichia coli K-12 puuC; Arabidopsis thaliana ALDH5F1]; aldehyde dehydrogenase (NAD+) (EC 1.2.1.3) [Homo sapiens ALDH1A1, ALDH1B1, ALDH3A2, ALDH3B2, ALDH7A1, ALDH9A1, ALDH2; Mus musculus Aldh1a1, Aldh1a7, Aldh1b1, Aldh3a2, Aldh3b2, Aldh3b3, Aldh7a1, Aldh9a1, Aldh2; Saccharomyces cerevisiae S288C ALD2, ALD3, HFD1; Arabidopsis thaliana ALDH22A1, ALDH2B4, ALDH2B7, ALDH2C4, ALDH3F1, ALDH3H1, ALDH3I1, ALDH7B4; Bacillus subtilis subsp. subtilis str. 168 ywdH, aldX, dhaS, aldY]; 4-trimethylammoniobutyraldehyde dehydrogenase (EC 1.2.1.47) [Homo sapiens ALDH9A1; Mus musculus Aldh9a1; Arabidopsis thaliana ALDH10A8, ALDH10A9]; betaine-aldehyde dehydrogenase (EC 1.2.1.8) [Homo sapiens ALDH7A1; Mus musculus Aldh7a1; Escherichia coli K-12 betA, betB; Arabidopsis thaliana ALDH10A8, ALDH10A9; Bacillus subtilis subsp. subtilis str. 168 gbsA]
   note: natural substrates
   ids: KEGG R02565; MetaCyc BADH-RXN; SABIO-RK 2478; BRENDA BR36784
Gene names in square brackets are Swiss-Prot proteins with that EC number.

Pathway: glycine betaine biosynthesis I (Gram-negative bacteria) (MetaCyc pathway; reactions matched in BKMS-react)